3-beta-D-galactosyl-1,2-diacylglycerol:mono-beta-D-galactosylglycerol acyltransferase
KEGG reaction R04474

Equation:
2 1,2-Diacyl-3-beta-D-galactosyl-sn-glycerol <=> 2-Acyl-3-O-(beta-D-galactosyl)-sn-glycerol + Acyl1-monogalactosyl-diacylglycerol

Compounds:
* 1,2-Diacyl-3-beta-D-galactosyl-sn-glycerol (C03692, C11H16O10R2)
* 2-Acyl-3-O-(beta-D-galactosyl)-sn-glycerol (C04315, C10H17O9R)
* Acyl1-monogalactosyl-diacylglycerol (C06038, C12H15O11R3)

Substrate-product pairs:
* 1,2-Diacyl-3-beta-D-galactosyl-sn-glycerol / 2-Acyl-3-O-(beta-D-galactosyl)-sn-glycerol (RC00041)
* 1,2-Diacyl-3-beta-D-galactosyl-sn-glycerol / Acyl1-monogalactosyl-diacylglycerol (RC00041)

Pathways:
* Glycerolipid metabolism (map00561)

Enzymes:
* galactolipid O-acyltransferase (EC 2.3.1.134)
